Data on one enzyme class from the literature (BRENDA) (part 4 of 7)
Reaction: S-adenosyl-L-methionine + guanine37 in tRNA = S-adenosyl-L-homocysteine + N1-methylguanine37 in tRNA

KM:
- KM-values for truncated tRNAPhe variants; Aquifex aeolicus [Takeda 2006]
- Michaelis-Menten kinetic analysis; Methanocaldococcus jannaschii, Haemophilus influenzae, Escherichia coli, Pyrococcus abyssi [Goto-Ito 2017]
- Michaelis-Menten steady-state kinetics analysis; Escherichia coli [Masuda 2013]
- S-adenosyl-L-methionine and adenosine binding kinetics and kinetic analysis of enzyme reaction, overview; Escherichia coli, Methanocaldococcus jannaschii [Lahoud 2011]
- binding kinetics of TrmD ligands; Staphylococcus aureus, Pseudomonas aeruginosa, Mycobacterium tuberculosis [Zhong 2019b]
- kinetic analysis of tRNA truncation mutants and tRNA mutant with alterations in the anticodon loop reveals that TrmD and Trm5 exhibit separate and distinct mode of tRNA recognition, suggesting that they evolved by independent and nonoverlapping pathways from their unrelated AdoMet families; Escherichia coli, Methanocaldococcus jannaschii [Christian 2007]
- kinetics and thermodynamics analysis, overview. Steady-state kinetics with S-adenosyl-L-methionine (SAM) and tRNALeu(GAG) show that PaTrmD catalyzes the two-substrate reaction by way of a ternary-complex, while isothermal titration calorimetry revealed that SAM and tRNALeu(GAG) bind to PaTrmD independently, each with a dissociation constant of 0.014 mM; Pseudomonas aeruginosa [Jaroensuk 2019]
- measurement of the pre-steady-state rate constant of methyl transfer of TrmD, a proton abstraction step is rate limiting, steady-state kinetics; Escherichia coli [Sakaguchi 2014]
- pre-steady-state and steady-state Michaelis-Menten kinetics, single turnover assays; Methanocaldococcus jannaschii, Haemophilus influenzae, Escherichia coli, Homo sapiens [Hou 2015]
- pre-steady-state and steady-state kinetic analysis of wild-type and mutant enzymes, the rate-determining step is product release from the enzyme, kinetic isotope effect, overview; Homo sapiens [Christian 2013]
- pre-steady-state and steady-state kinetics, rapid burst phase followed by a slower and linear phase in reaction, single-turnover and from steady-state analysis, overview; Methanocaldococcus jannaschii [Christian 2010a]
- pre-steady-state and steady-state kinetics, time-dependent linear reaction, overview. TrmD exhibits half-of-the-sites reactivity in which only one of the two active sites is functional at a given time; Escherichia coli [Christian 2010a]
- single turnover kinetics and thermodynamic analysis of effect of different guanosine analogues on m1G37-tRNA synthesis, kinetic analysis, overview; Escherichia coli, Methanocaldococcus jannaschii [Sakaguchi 2012]
- structure-guided kinetic analysis of TrmD mutants and tRNA variants, overview; Haemophilus influenzae, Thermotoga maritima [Ito 2015]
- wild-type and mutant enzymes pH-dependence of the single-turnover rate constant: the pH dependence of kobs in single-turnover analysis corresponds to proton ransfer during a slower process of induced fit, rather than the bond-breaking and bond-forming steps of methyl transfer, detailed analysis and overview; Methanocaldococcus jannaschii [Christian 2010b]
- 0.0000457 mM for guanine37 in yeast tRNAPhe possessing an A36G37 sequence (pH 8.0, 37°C); Homo sapiens [Brule 2004]
- 0.0000546 mM for guanine37 in Escherichia coli tRNA1Leu (pH 8.0, 37°C); Homo sapiens [Brule 2004]
- 0.000075 mM for guanine37 in yeast tRNAAsp possessing a C36G37 sequence (pH 8.0, 37°C); Homo sapiens [Brule 2004]
- 0.000244 mM for guanine37 in yeast tRNAAsp possessing a G36G37 sequence (pH 8.0, 37°C); Homo sapiens [Brule 2004]
- 0.00028 mM for guanine37 in Methanocaldococcus jannaschii tRNA(Cys) (pH 8.0, 50°C); Methanocaldococcus jannaschii [Goto-Ito 2008]
- 0.0004 mM for guanine37 in Aquifex aeolicus tRNAGln(UUG) (pH 7.6, 60°C); Aquifex aeolicus [Takeda 2006]
- 0.00042 mM for S-adenosyl-L-methionine (recombinant enzyme, pH 7.3, 37°C); Homo sapiens [Christian 2013]
- 0.00047 mM for guanine37 in tRNACys (recombinant enzyme, pH 7.3, 37°C); Homo sapiens [Christian 2013]
- 0.0005 mM for guanine37 in Haloferax volcanii tRNALeu(CAA) (pH 7.6, 60°C); Aquifex aeolicus [Takeda 2006]
- 0.0005 mM for S-adenosyl-L-methionine (pH 8.0, 50°C, mutant enzyme P267A); Methanocaldococcus jannaschii [Christian 2006]
- 0.00058 mM for guanine37 in yeast tRNAAsp possessing an U36G37 sequence (pH 8.0, 37°C); Homo sapiens [Brule 2004]
- 0.00059 mM for guanine37 in yeast tRNAAsp possessing an A36G37 sequence (pH 8.0, 37°C); Homo sapiens [Brule 2004]
- 0.0006 mM for guanine37 in Aquifex aeolicus tRNAArg(ACG) (pH 7.6, 60°C); Aquifex aeolicus [Takeda 2006]
- 0.0006 mM for guanine37 in Aquifex aeolicus tRNAHis(GUG) (pH 7.6, 60°C); Aquifex aeolicus [Takeda 2006]
- 0.0007 mM for guanine37 in Aquifex aeolicus tRNAPro(GGG) (pH 7.6, 60°C); Aquifex aeolicus [Takeda 2006]
- 0.0007 mM for guanine37 in Methanocaldococcus jannaschii tRNACys (pH 8.0, 50°C, wild-type enzyme); Methanocaldococcus jannaschii [Christian 2006]
- 0.0007 mM for S-adenosyl-L-homocysteine (pH 8.5, 37°C); Streptococcus pneumoniae [O'Dwyer 2004]
- 0.0008 mM for guanine37 in Aquifex aeolicus tRNAArg(CCG) (pH 7.6, 60°C); Aquifex aeolicus [Takeda 2006]
- 0.0008 mM for guanine37 in tRNALeu(GAG) (pH 7.5, 37°C, recombinant enzyme); Pseudomonas aeruginosa [Jaroensuk 2019]
- 0.0008 mM for guanine37 in yeast tRNAPhe(GAA) (pH 7.6, 60°C); Aquifex aeolicus [Takeda 2006]
- 0.00082 mM for guanine37 in tRNAGlnCUG (pH 8.0, temperature not specified in the publication); Haemophilus influenzae [Ito 2015]
- 0.0009 mM for guanine37 in Aquifex aeolicus tRNALeu(CAG) (pH 7.6, 60°C); Aquifex aeolicus [Takeda 2006]
- 0.001 mM for guanine37 in tRNAPro (pH 8.0, temperature not specified in the publication); Haemophilus influenzae [Ito 2015]
- 0.001 mM for S-adenosyl-L-methionine (pH 8.0, 50°C, wild-type enzyme); Methanocaldococcus jannaschii [Christian 2006]
- 0.0012 mM for guanine37 in Methanocaldococcus jannaschii tRNAPro (pH 8.0, 52°C); Methanocaldococcus jannaschii [Christian 2007]
- 0.0012 mM for guanine37 in tRNALeu(CAG) (pH and temperature not specified in the publication); Pseudomonas aeruginosa [Zhong 2019a]
- 0.00123 mM for inosine37 in yeast tRNAAsp possessing a G36I37 sequence (below 0.00123 pH 8.0, 37°C); Homo sapiens [Brule 2004]
- 0.0018 mM for S-adenosyl-L-methionine (pH and temperature not specified in the publication); Pseudomonas aeruginosa [Zhong 2019a]
- 0.0019 mM for guanine37 in Haloferax volcanii tRNATyr(GUA) (pH 7.6, 60°C); Aquifex aeolicus [Takeda 2006]
- 0.002 mM for guanine37 in Haloferax volcanii tRNACys(GCA) (pH 7.6, 60°C); Aquifex aeolicus [Takeda 2006]
- 0.0023 mM for guanine37 in Haloferax volcanii tRNATrp(CCA) (pH 7.6, 60°C); Aquifex aeolicus [Takeda 2006]
- 0.0024 mM for guanine37 in tRNALeu (recombinant wild-type enzyme, pH 8.0, 30°C); Escherichia coli [Masuda 2013]
- 0.0025 mM for guanine37 in Methanocaldococcus jannaschii tRNACys (pH 8.0, 50°C, mutant enzyme Y176A); Methanocaldococcus jannaschii [Christian 2006]
- 0.0027 mM for guanine37 in tRNAGlnG36A (pH 8.0, temperature not specified in the publication); Haemophilus influenzae [Ito 2015]
- 0.0028 mM for guanine37 in Escherichia coli tRNAPro (pH 8.0, 37°C); Escherichia coli [Christian 2007]
- 0.003 mM for guanine37 in Methanocaldococcus jannaschii tRNACys (pH 8.0, 50°C, mutant enzyme D223A); Methanocaldococcus jannaschii [Christian 2006]
- 0.003 mM for guanine37 in Methanocaldococcus jannaschii tRNACys (pH 8.0, 50°C, mutant enzyme P226A); Methanocaldococcus jannaschii [Christian 2006]
- 0.003 mM for S-adenosyl-L-methionine (pH 7.5, 37°C, recombinant enzyme); Pseudomonas aeruginosa [Jaroensuk 2019]
- 0.0031 mM for guanine37 in tRNALeu (recombinant wild-type enzyme, pH 8.0, 37°C); Escherichia coli [Masuda 2013]
- 0.0033 mM for guanine37 in in Escherichia coli tRNALeu(CAG) (pH 7.6, 60°C); Aquifex aeolicus [Takeda 2006]
- 0.0043 mM for guanine37 in Methanocaldococcus jannaschii tRNACys (pH 8.0, 50°C, mutant enzyme R144A); Methanocaldococcus jannaschii [Christian 2006]
- 0.0043 mM for guanine37 in tRNALeu(GAC) (pH 8.5, 37°C); Streptococcus pneumoniae [O'Dwyer 2004]
- 0.0044 mM for guanine37 in tRNAGlnCUG (pH 8.0, temperature not specified in the publication); Haemophilus influenzae [Ito 2015]
- 0.0046 mM for guanine37 in Methanocaldococcus jannaschii tRNACys (pH 8.0, 50°C, mutant enzyme G205A/G207A); Methanocaldococcus jannaschii [Christian 2006]
- 0.00546 mM for guanine37 in human mitochondrial tRNAPro (pH 8.0, 37°C); Homo sapiens [Brule 2004]
- 0.0057 mM for guanine37 in Escherichia coli tRNA1Leu (pH 8.0, 37°C); Escherichia coli [Brule 2004]
- 0.006 mM for guanine37 in Methanocaldococcus jannaschii tRNACys (pH 8.0, 50°C, mutant enzyme P267A); Methanocaldococcus jannaschii [Christian 2006]
- 0.0072 mM for guanine37 in Methanocaldococcus jannaschii tRNACys (pH 8.0, 50°C, mutant enzyme N225A); Methanocaldococcus jannaschii [Christian 2006]
- 0.0073 mM for guanine37 in Methanocaldococcus jannaschii tRNAPro (pH 8.0, 37°C); Escherichia coli [Christian 2007]
- 0.008 mM for guanine37 in tRNALeu (pH 8.0, temperature not specified in the publication); Haemophilus influenzae [Ito 2015]
- 0.0083 mM for guanine37 in Methanocaldococcus jannaschii tRNACys (pH 8.0, 50°C, mutant enzyme N265A); Methanocaldococcus jannaschii [Christian 2006]
- 0.0086 mM for guanine37 in human mitochondrial tRNAPro (pH 8.0, 37°C); Escherichia coli [Brule 2004]
- 0.013 mM for guanine37 in tRNALeu (recombinant mutant S88L, pH 8.0, 30°C); Escherichia coli [Masuda 2013]
- 0.018 mM for guanine37 in human mitochondrial tRNAPro possessing an A36G37 sequence (pH 8.0, 37°C); Homo sapiens [Brule 2004]
- 0.019 mM for guanine37 in yeast tRNAAsp possessing a G36G37 sequence (pH 8.0, 37°C); Escherichia coli [Brule 2004]
- 0.0217 mM for guanine37 in tRNALeu (recombinant wild-type enzyme, pH 8.0, 43°C); Escherichia coli [Masuda 2013]
- 0.027 mM for guanine37 in tRNAArg (pH 8.0, temperature not specified in the publication); Haemophilus influenzae [Ito 2015]
- 0.046 mM for guanine37 in yeast tRNAAsp possessing an A36G37 sequence (pH 8.0, 37°C); Escherichia coli [Brule 2004]
- 0.0522 mM for guanine37 in tRNALeu (recombinant mutant S88L, pH 8.0, 37°C); Escherichia coli [Masuda 2013]
- 0.0625 mM for guanine37 in tRNALeu (recombinant mutant S88L, pH 8.0, 43°C); Escherichia coli [Masuda 2013]
- 0.064 mM for guanine37 in tRNAGlnCUG (pH 8.0, temperature not specified in the publication); Haemophilus influenzae [Ito 2015]
- 0.067 mM for guanine37 in tRNAGlnCUG (pH 8.0, temperature not specified in the publication); Haemophilus influenzae [Ito 2015]
- 0.114 mM for guanine37 in tRNAGlnG36U (pH 8.0, temperature not specified in the publication); Haemophilus influenzae [Ito 2015]
- 0.184 mM for guanine37 in tRNAGlnG36C (pH 8.0, temperature not specified in the publication); Haemophilus influenzae [Ito 2015]

kcat:
- 0.12 is kchem in the first rapid burst turnover; Methanocaldococcus jannaschii [Christian 2010a]
- kinetic analysis of tRNA truncation mutants and tRNA mutant with alterations in the anticodon loop reveals that TrmD and Trm5 exhibit separate and distinct mode of tRNA recognition, suggesting that they evolved by independent and nonoverlapping pathways from their unrelated AdoMet families; Escherichia coli, Methanocaldococcus jannaschii [Christian 2007]
- 0.0001 s-1 for guanine37 in Methanocaldococcus jannaschii tRNACys (pH 8.0, 50°C, mutant enzyme P267A); Methanocaldococcus jannaschii [Christian 2006]
- 0.0001 s-1 for S-adenosyl-L-methionine (pH 8.0, 50°C, mutant enzyme P267A); Methanocaldococcus jannaschii [Christian 2006]
- 0.0003 s-1 for guanine37 in Methanocaldococcus jannaschii tRNACys (pH 8.0, 50°C, mutant enzyme D223A); Methanocaldococcus jannaschii [Christian 2006]
- 0.0013 s-1 for guanine37 in Methanocaldococcus jannaschii tRNACys (pH 8.0, 50°C, mutant enzyme N265A); Methanocaldococcus jannaschii [Christian 2006]
- 0.0013 s-1 for guanine37 in Methanocaldococcus jannaschii tRNACys (pH 8.0, 50°C, mutant enzyme Y176A); Methanocaldococcus jannaschii [Christian 2006]
- 0.0014 s-1 for guanine37 in tRNAGlnCUG (pH 8.0, temperature not specified in the publication); Haemophilus influenzae [Ito 2015]
- 0.0015 s-1 for guanine37 in Methanocaldococcus jannaschii tRNACys (pH 8.0, 50°C, mutant enzyme G205A/G207A); Methanocaldococcus jannaschii [Christian 2006]
- 0.0015 s-1 for guanine37 in tRNALeu (recombinant mutant S88L, pH 8.0, 43°C); Escherichia coli [Masuda 2013]
- 0.0018 s-1 for guanine37 in Methanocaldococcus jannaschii tRNACys (pH 8.0, 50°C, mutant enzyme P226A); Methanocaldococcus jannaschii [Christian 2006]
- 0.003 s-1 for guanine37 in Methanocaldococcus jannaschii tRNACys (pH 8.0, 50°C, mutant enzyme R144A); Methanocaldococcus jannaschii [Christian 2006]
- 0.0032 s-1 for guanine37 in tRNALeu (recombinant mutant S88L, pH 8.0, 30°C); Escherichia coli [Masuda 2013]
- 0.0037 s-1 for guanine37 in Methanocaldococcus jannaschii tRNACys (pH 8.0, 50°C, mutant enzyme N225A); Methanocaldococcus jannaschii [Christian 2006]
- 0.0047 s-1 for guanine37 in tRNAGlnCUG (pH 8.0, temperature not specified in the publication); Haemophilus influenzae [Ito 2015]
- 0.0067 s-1 for guanine37 in tRNALeu (recombinant mutant S88L, pH 8.0, 37°C); Escherichia coli [Masuda 2013]
- 0.0083 s-1 for guanine37 in Methanocaldococcus jannaschii tRNACys (pH 8.0, 50°C, wild-type enzyme); Methanocaldococcus jannaschii [Christian 2006]
- 0.0086 s-1 for guanine37 in Methanocaldococcus jannaschii tRNAPro (pH 8.0, 52°C); Methanocaldococcus jannaschii [Christian 2007]
- 0.01 s-1 for guanine37 in Methanocaldococcus jannaschii tRNA(Cys) (pH 8.0, 50°C); Methanocaldococcus jannaschii [Goto-Ito 2008]
- 0.01 s-1 for guanine37 in Methanocaldococcus jannaschii tRNAPro (pH 8.0, 37°C); Escherichia coli [Christian 2007]
- 0.0105 s-1 for S-adenosyl-L-methionine (pH and temperature not specified in the publication); Pseudomonas aeruginosa [Zhong 2019a]
- 0.0113 s-1 for guanine37 in tRNALeu(CAG) (pH and temperature not specified in the publication); Pseudomonas aeruginosa [Zhong 2019a]
- 0.012 s-1 for S-adenosyl-L-methionine (pH 8.0, 50°C, wild-type enzyme); Methanocaldococcus jannaschii [Christian 2006]
- 0.017 s-1 for guanine37 in Escherichia coli tRNAPro (pH 8.0, 37°C); Escherichia coli [Christian 2007]
- 0.02 s-1 for S-adenosyl-L-methionine (kcat in steady-state phase turnover, pH and temperature not specified in the publication); Methanocaldococcus jannaschii [Christian 2010a]
- 0.023 s-1 for guanine37 in tRNACys (recombinant enzyme, pH 7.3, 37°C); Homo sapiens [Christian 2013]
- 0.049 s-1 for guanine37 in tRNALeu (recombinant wild-type enzyme, pH 8.0, 30°C); Escherichia coli [Masuda 2013]
- 0.078 s-1 for guanine37 in tRNAArg (pH 8.0, temperature not specified in the publication); Haemophilus influenzae [Ito 2015]
- 0.09 s-1 for S-adenosyl-L-methionine (pH and temperature not specified in the publication); Escherichia coli [Christian 2010a]
- 0.093 s-1 for guanine37 in tRNALeu (recombinant wild-type enzyme, pH 8.0, 37°C); Escherichia coli [Masuda 2013]
- 0.13 s-1 for guanine37 in tRNALeu (recombinant wild-type enzyme, pH 8.0, 43°C); Escherichia coli [Masuda 2013]
- 0.13 s-1 for guanine37 in tRNAPro (pH 8.0, temperature not specified in the publication); Haemophilus influenzae [Ito 2015]
- 0.17 s-1 for guanine37 in tRNAGlnG36U (pH 8.0, temperature not specified in the publication); Haemophilus influenzae [Ito 2015]
- 0.217 s-1 for guanine37 in tRNALeu(GAG) (pH 7.5, 37°C, recombinant enzyme); Pseudomonas aeruginosa [Jaroensuk 2019]
- 0.217 s-1 for S-adenosyl-L-methionine (pH 7.5, 37°C, recombinant enzyme); Pseudomonas aeruginosa [Jaroensuk 2019]
- 0.24 s-1 for guanine37 in tRNAGlnCUG (pH 8.0, temperature not specified in the publication); Haemophilus influenzae [Ito 2015]
- 0.25 s-1 for guanine37 in tRNALeu(GAC) (pH 8.5, 37°C); Streptococcus pneumoniae [O'Dwyer 2004]
- 0.25 s-1 for S-adenosyl-L-homocysteine (pH 8.5, 37°C); Streptococcus pneumoniae [O'Dwyer 2004]
- 0.32 s-1 for guanine37 in tRNALeu (pH 8.0, temperature not specified in the publication); Haemophilus influenzae [Ito 2015]
- 0.34 s-1 for guanine37 in tRNAGlnCUG (pH 8.0, temperature not specified in the publication); Haemophilus influenzae [Ito 2015]
- 0.36 s-1 for guanine37 in tRNAGlnG36A (pH 8.0, temperature not specified in the publication); Haemophilus influenzae [Ito 2015]
- 0.36 s-1 for guanine37 in tRNAGlnG36C (pH 8.0, temperature not specified in the publication); Haemophilus influenzae [Ito 2015]

kcat/KM:
- kinetic analysis of tRNA truncation mutants and tRNA mutant with alterations in the anticodon loop reveals that TrmD and Trm5 exhibit separate and distinct mode of tRNA recognition, suggesting that they evolved by independent and nonoverlapping pathways from their unrelated AdoMet families; Escherichia coli, Methanocaldococcus jannaschii [Christian 2007]
- 0.000078 mM-1 s-1 for guanine37 in tRNAGlnCUG (pH 8.0, temperature not specified in the publication); Haemophilus influenzae [Ito 2015]
- 0.017 mM-1 s-1 for guanine37 in Methanocaldococcus jannaschii tRNACys (pH 8.0, 50°C, mutant enzyme P267A); Methanocaldococcus jannaschii [Christian 2006]
- 0.022 mM-1 s-1 for guanine37 in tRNAGlnCUG (pH 8.0, temperature not specified in the publication); Haemophilus influenzae [Ito 2015]
- 0.024 mM-1 s-1 for guanine37 in tRNALeu (recombinant mutant S88L, pH 8.0, 43°C); Escherichia coli [Masuda 2013]
- 0.07 mM-1 s-1 for guanine37 in tRNAGlnCUG (pH 8.0, temperature not specified in the publication); Haemophilus influenzae [Ito 2015]
- 0.11 mM-1 s-1 for guanine37 in Methanocaldococcus jannaschii tRNACys (pH 8.0, 50°C, mutant enzyme D223A); Methanocaldococcus jannaschii [Christian 2006]
- 0.13 mM-1 s-1 for guanine37 in tRNALeu (recombinant mutant S88L, pH 8.0, 37°C); Escherichia coli [Masuda 2013]
- 0.16 mM-1 s-1 for guanine37 in Methanocaldococcus jannaschii tRNACys (pH 8.0, 50°C, mutant enzyme N265A); Methanocaldococcus jannaschii [Christian 2006]
- 0.2 mM-1 s-1 for S-adenosyl-L-methionine (pH 8.0, 50°C, mutant enzyme P267A); Methanocaldococcus jannaschii [Christian 2006]
- 0.25 mM-1 s-1 for guanine37 in tRNALeu (recombinant mutant S88L, pH 8.0, 30°C); Escherichia coli [Masuda 2013]
- 0.32 mM-1 s-1 for guanine37 in Methanocaldococcus jannaschii tRNACys (pH 8.0, 50°C, mutant enzyme G205A/G207A); Methanocaldococcus jannaschii [Christian 2006]
- 0.51 mM-1 s-1 for guanine37 in Methanocaldococcus jannaschii tRNACys (pH 8.0, 50°C, mutant enzyme N225A); Methanocaldococcus jannaschii [Christian 2006]
- 0.53 mM-1 s-1 for guanine37 in Methanocaldococcus jannaschii tRNACys (pH 8.0, 50°C, mutant enzyme Y176A); Methanocaldococcus jannaschii [Christian 2006]
- 0.61 mM-1 s-1 for guanine37 in Methanocaldococcus jannaschii tRNACys (pH 8.0, 50°C, mutant enzyme P226A); Methanocaldococcus jannaschii [Christian 2006]
- 0.775 mM-1 s-1 for guanine37 in Methanocaldococcus jannaschii tRNACys (pH 8.0, 50°C, mutant enzyme R144A); Methanocaldococcus jannaschii [Christian 2006]
- 1.7 mM-1 s-1 for guanine37 in Methanocaldococcus jannaschii tRNAPro (pH 8.0, 37°C); Escherichia coli [Christian 2007]
- 11.9 mM-1 s-1 for guanine37 in Methanocaldococcus jannaschii tRNACys (pH 8.0, 50°C, wild-type enzyme); Methanocaldococcus jannaschii [Christian 2006]
- 12.2 mM-1 s-1 for S-adenosyl-L-methionine (pH 8.0, 50°C, wild-type enzyme); Methanocaldococcus jannaschii [Christian 2006]
- 130 mM-1 s-1 for guanine37 in tRNAGlnG36A (pH 8.0, temperature not specified in the publication); Haemophilus influenzae [Ito 2015]
- 130 mM-1 s-1 for guanine37 in tRNAPro (pH 8.0, temperature not specified in the publication); Haemophilus influenzae [Ito 2015]
- 15 mM-1 s-1 for guanine37 in tRNAGlnG36U (pH 8.0, temperature not specified in the publication); Haemophilus influenzae [Ito 2015]
- 2 mM-1 s-1 for guanine37 in tRNAGlnG36C (pH 8.0, temperature not specified in the publication); Haemophilus influenzae [Ito 2015]
- 20.42 mM-1 s-1 for guanine37 in tRNALeu (recombinant wild-type enzyme, pH 8.0, 30°C); Escherichia coli [Masuda 2013]
- 270.8 mM-1 s-1 for guanine37 in tRNALeu(GAG) (pH 7.5, 37°C, recombinant enzyme); Pseudomonas aeruginosa [Jaroensuk 2019]
- 280 mM-1 s-1 for guanine37 in tRNAGlnCUG (pH 8.0, temperature not specified in the publication); Haemophilus influenzae [Ito 2015]
- 29 mM-1 s-1 for guanine37 in tRNAArg (pH 8.0, temperature not specified in the publication); Haemophilus influenzae [Ito 2015]
- 30 mM-1 s-1 for guanine37 in tRNALeu (recombinant wild-type enzyme, pH 8.0, 37°C); Escherichia coli [Masuda 2013]
- 357 mM-1 s-1 for guanine37 in tRNALeu(GAC) (pH 8.5, 37°C); Streptococcus pneumoniae [O'Dwyer 2004]
- 36.9 mM-1 s-1 for guanine37 in Methanocaldococcus jannaschii tRNA(Cys) (pH 8.0, 50°C); Methanocaldococcus jannaschii [Goto-Ito 2008]
- 40 mM-1 s-1 for guanine37 in tRNALeu (pH 8.0, temperature not specified in the publication); Haemophilus influenzae [Ito 2015]
- 5.83 mM-1 s-1 for S-adenosyl-L-methionine (pH and temperature not specified in the publication); Pseudomonas aeruginosa [Zhong 2019a]
- 5.99 mM-1 s-1 for guanine37 in tRNALeu (recombinant wild-type enzyme, pH 8.0, 43°C); Escherichia coli [Masuda 2013]
- 50 mM-1 s-1 for guanine37 in tRNACys (recombinant enzyme, pH 7.3, 37°C); Homo sapiens [Christian 2013]
- 58 mM-1 s-1 for S-adenosyl-L-homocysteine (pH 8.5, 37°C); Streptococcus pneumoniae [O'Dwyer 2004]
- 6.1 mM-1 s-1 for guanine37 in Escherichia coli tRNAPro (pH 8.0, 37°C); Escherichia coli [Christian 2007]
- 7.22 mM-1 s-1 for guanine37 in Methanocaldococcus jannaschii tRNAPro (pH 8.0, 52°C); Methanocaldococcus jannaschii [Christian 2007]
- 72.2 mM-1 s-1 for S-adenosyl-L-methionine (pH 7.5, 37°C, recombinant enzyme); Pseudomonas aeruginosa [Jaroensuk 2019]
- 9.44 mM-1 s-1 for guanine37 in tRNALeu(CAG) (pH and temperature not specified in the publication); Pseudomonas aeruginosa [Zhong 2019a]

Function:
- Aquifex aeolicus TrmD can methylate G37 in the A36G37 sequence, showing that purine36 is a positive determinant for the TrmD. Formation of a disulfide bond between the two subunits stabilizes the dimer structure of Aquifex aeolicus TrmD and is required for enzymatic activity at high temperatures; Aquifex aeolicus [Hori 2017]
- S-adenosyl-methionine-dependent m1G37-tRNA methyltransferases rapidly screen tRNA by direct recognition of G37 in order to monitor the global state of m1G37-tRNA; Escherichia coli, Methanocaldococcus jannaschii [Sakaguchi 2012]
- Trm5 consists of three structural domains: domain 1 (D1), domain 2 (D2), and domain 3 (D3). D1 corresponds to the less-conserved region among Trm5 enzymes from all species, while D2 corresponds to the conserved region. The structure of D2 shares homology with that of TYW2, the tRNA-wybutosine (yW) synthesizing enzyme-2. D3 corresponds to the Rossmann-fold domain containing the AdoMet binding site, and is conserved among the class-I MTases. The D2-D3 fragment alone possesses methyl-transfer activity comparable to that of the full-length enzyme, although the presence of D1 lowers and enhances the KM and kcat values (the Michaelis and catalytic rate constants, respectively, in the Michaelis-Menten equation) for tRNA, respectively, as compared to the D2-D3 fragment. Function of D1, overview. The interaction between the outer-corner of the tRNA and Trm5 D1 is essential to confer sufficiently robust affinity for the tRNA at physiological temperatures; Methanocaldococcus jannaschii [Goto-Ito 2017]
- Trm5 consists of three structural domains: domain 1 (D1), domain 2 (D2), and domain 3 (D3). D1 corresponds to the less-conserved region among Trm5 enzymes from all species, while D2 corresponds to the conserved region. The structures of Pyrococcus abyssi D1 and D2-D3 are similar to those of Methanocaldococcus jannaschii Trm5. The D1 of Pyrococcus abyssi Trm5a behaves independently from D2-D3, as suggested by the fluorescence resonance energy transfer (FRET) analysis. Function of D1, overview. The interaction between the outer-corner of the tRNA and Trm5 D1 is essential to confer sufficiently robust affinity for the tRNA at physiological temperatures; Pyrococcus abyssi [Goto-Ito 2017]
- TrmD catalytic mechanism, overview. PaTrmD catalyzes the formation of m1G37 in tRNA by a ternary-complex mechanism in which tRNA and S-adenosyl-L-methionine can bind the protein independently. PaTrmD shares functionally important amino acid residues involved in cofactor binding (Ser93-Gly96, Gly118, Ile123, Ser137, Gly145), tRNA binding (Gly60, Gly64, Ser203-His206) and catalytic activity (Asp54, Arg159, and Asp174). Conformational changes are required to form a ternary complex with tRNA. PaTrmD catalyzes only the m1G modification in PA14 tRNAs that possess a G36G37 motif, the G36G37 motif is a substrate of PaTrmD. PaTrmD catalyzes m1G formation in synthetic tRNA substrates indicating that PaTrmD can use G36G37 containing tRNAs without other modifications as substrates. Enzyme structure modelling, overview; Pseudomonas aeruginosa [Jaroensuk 2019]
- TrmD consists of the N-terminal domain (NTD, the SPOUT domain) and the TrmD-specific C-terminal domain (CTD). These domains are connected by the interdomain linker. TrmD forms a homodimer, and the interdomain linkers are disordered in both monomers. The trefoil knot at the C-terminal region in the SPOUT domain provides the AdoMet-binding site. Structural changes of TrmD upon AdoMet accommodation. Structure-function analysis, overview; Haemophilus influenzae, Escherichia coli [Goto-Ito 2017]
- active site structure in complex with S-adenosyl-L-methionine, overview; Pseudomonas aeruginosa [Zhong 2019a]
- active-site structure and overall structure analysis, molecular modeling using structure PdB ID 2ZZN, overview; Homo sapiens [Christian 2013]
- backbone NMR resonance assignments for the full length TrmD protein of Pseudomonas aeruginosa and secondary structure analysis; Pseudomonas aeruginosa [Li 2019a]
- codon-specific translation in Mg2+ homeostasis, overview. Mg2+ homeostasis in Salmonella is maintained by the membrane-bound two-component system PhoPQ sensing of the external low Mg2+, which activates transcription of the major transporter gene mgtA. Transcription of mgtA is determined by ribosomal translation of the 5'-leader ORF, which contains several m1G37-dependent Pro codons; Salmonella enterica subsp. enterica serovar Typhimurium [Hou 2019]
- enzyme structure comparisons; Pyrococcus abyssi [Wang 2016]
- evaluation of the kinetic assays that are used to reveal the distinction between TrmD and Trm5, overview; Methanocaldococcus jannaschii, Haemophilus influenzae, Escherichia coli, Homo sapiens [Hou 2015]
- in the cross-subunit active site, S-adenosyl-L-methionine is bound to the trefoil knot fold in the N-terminal domain, whereas the target G37 is predicted to bind to the flexible linker; Escherichia coli [Masuda 2013]
- structure comparison of the Pyrococcus abyssii Trm5a enzyme structure (PDB IDs 5HJJ and 5WT1) with the structure of its orthologue Trm5b (MjTrm5b, PDB IDs 2YX1 and 3AY0) from Methanococcus jannaschii, overview; Methanocaldococcus jannaschii, Pyrococcus abyssi [Wang 2017]
- the N-terminal domain (NTD) contains the S-adenosyl-L-methionine (SAM) binding region, this domain binds to SAM, S-adenosyl-L-homocysteine (SAH), and active-site inhibitors such as the SAM analogue sinefungin. Metabolites such as SAM, SAH and MTA enhance the thermostability of NTD by increasing its melting temperature (Tm), dynamics and ligand binding of NTD; Pseudomonas aeruginosa [Li 2019b]
- the m1G37 methylation by TrmD does not need any other prior modification, aminoacylation, or even CCA addition to tRNA. Transient nature of Mg2+ is consistent with the proposed catalytic mechanism involving G37-tRNA. In this mechanism, D169 is the general base to abstract the N1 proton from G37, while the deprotonation is accompanied by developing electron density on the O6 of G37. The developing negative charge on O6 of G37 is stabilized through coordination with Mg2+ and by hydrogen-bond interaction with the side chain of R154. The charge stabilization of O6 in turn facilitates Mg2+ to coordinate with the general base D169 and to help it to align more properly for proton abstraction. The activated N1 nucleophile is then poised for nucleophilic attack on the sulfonium center of AdoMet, resulting in synthesis of m1G37-tRNA and release of AdoHcy. The rate-limiting step is assigned to the action of D169, rather than to the protonation of the leaving group, due to the importance of D169 and the increase of activity as the proton concentration is lowered; Aquifex aeolicus, Escherichia coli, Salmonella enterica subsp. enterica serovar Typhimurium, Haemophilus influenzae [Hou 2017]
- the structurally constrained TrmD knot is required for its catalytic activity. The TrmD knot has complex internal movements that respond to AdoMet binding and signaling. Most of the signaling propagates the free energy of AdoMet binding to stabilize tRNA binding and to assemble the active site. Principles of knots as an organized structure that captures the free energies of substrate binding to facilitate catalysis, overview; Haemophilus influenzae [Christian 2016]
- three-dimensional enzyme model, overview; Homo sapiens [Powell 2015]
- evolution (TrmD is broadly conserved in sequence and structure among bacterial species, in both Gram (+) and Gram (-), but it is absent from the eukaryotic and archaeal domains. TrmD is strongly conserved in sequence among evolutionarily diverse bacterial species); Aquifex aeolicus, Salmonella enterica subsp. enterica serovar Typhimurium [Hou 2017]
- evolution (TrmD is broadly conserved in sequence and structure among bacterial species, in both Gram (+) and Gram (-), but it is absent from the eukaryotic and archaeal domains. TrmD is strongly conserved in sequence among evolutionarily diverse bacterial species. In all of the available structures of the TrmD dimer, each monomeric chain is made up of three distinct domains: an N-terminal domain (residues 1-160 in HiTrmD and EcTrmD) for binding AdoMet, a C-terminal domain for binding tRNA (residues 169-246), and a flexible linker in between (residues 161-168)); Escherichia coli, Haemophilus influenzae [Hou 2017]

Enzyme: EC 2.1.1.228: tRNA (guanine37-N1)-methyltransferase.

References:
[Brule 2004] Brule, H.; Elliott, M.; Redlak, M.; Zehner, Z.E.; Holmes, W.M. Isolation and characterization of the human tRNA-(N1G37) methyltransferase (TRM5) and comparison to the Escherichia coli TrmD protein (2004), Biochemistry, 43, 9243-9255.
[O'Dwyer 2004] O'Dwyer, K.; Watts, J.M.; Biswas, S.; Ambrad, J.; Barber, M.; Brule, H.; Petit, C.; Holmes, D.J.; Zalacain, M.; Holmes, W.M. Characterization of Streptococcus pneumoniae TrmD, a tRNA methyltransferase essential for growth (2004), J. Bacteriol., 186, 2346-2354.
[Takeda 2006] Takeda, H.; Toyooka, T.; Ikeuchi, Y.; Yokobori, S.; Okadome, K.; Takano, F.; Oshima, T.; Suzuki, T.; Endo, Y.; Hori, H. The substrate specificity of tRNA (m1G37) methyltransferase (TrmD) from Aquifex aeolicus (2006), Genes Cells, 11, 1353-1365.
[Goto-Ito 2008] Goto-Ito, S.; Ito, T.; Ishii, R.; Muto, Y.; Bessho, Y.; Yokoyama, S. Crystal structure of archaeal tRNA(m(1)G37)methyltransferase aTrm5 (2008), Proteins, 72, 1274-1289.
[Christian 2006] Christian, T.; Evilia, C.; Hou, Y.M. Catalysis by the second class of tRNA(m1G37) methyl transferase requires a conserved proline (2006), Biochemistry, 45, 7463-7473.
[Christian 2007] Christian, T.; Hou, Y.M. Distinct determinants of tRNA recognition by the TrmD and Trm5 methyl transferases (2007), J. Mol. Biol., 373, 623-632.
[Christian 2010a] Christian, T.; Lahoud, G.; Liu, C.; Hou, Y.M. Control of catalytic cycle by a pair of analogous tRNA modification enzymes (2010), J. Mol. Biol., 400, 204-217.
[Christian 2010b] Christian, T.; Lahoud, G.; Liu, C.; Hoffmann, K.; Perona, J.J.; Hou, Y.M. Mechanism of N-methylation by the tRNA m1G37 methyltransferase Trm5 (2010), RNA, 16, 2484-2492.
[Lahoud 2011] Lahoud, G.; Goto-Ito, S.; Yoshida, K.; Ito, T.; Yokoyama, S.; Hou, Y.M. Differentiating analogous tRNA methyltransferases by fragments of the methyl donor (2011), RNA, 17, 1236-1246.
[Sakaguchi 2012] Sakaguchi, R.; Giessing, A.; Dai, Q.; Lahoud, G.; Liutkeviciute, Z.; Klimasauskas, S.; Piccirilli, J.; Kirpekar, F.; Hou, Y.M. Recognition of guanosine by dissimilar tRNA methyltransferases (2012), RNA, 18, 1687-1701.
[Powell 2015] Powell, C.A.; Kopajtich, R.; DSouza, A.R.; Rorbach, J.; Kremer, L.S.; Husain, R.A.; Dallabona, C.; Donnini, C.; Alston, C.L.; Griffin, H.; Pyle, A.; Chinnery, P.F.; Strom, T.M.; Meitinger, T.; Rodenburg, R.J.; Schottmann, G.; Schuelke, M.; Romain, N.; Haller, R.G.; Ferrero, I.; Haack, T.B.; Taylor, R.W.; Pr, P.r.o. TRMT5 mutations cause a defect in post-transcriptional modification of mitochondrial tRNA associated with multiple respiratory-chain deficiencies (2015), Am. J. Hum. Genet., 97, 319-328.
[Sakaguchi 2014] Sakaguchi, R.; Lahoud, G.; Christian, T.; Gamper, H.; Hou, Y.M. A divalent metal ion-dependent N1-methyl transfer to G37-tRNA (2014), Chem. Biol., 21, 1351-1360.
[Masuda 2013] Masuda, I.; Sakaguchi, R.; Liu, C.; Gamper, H.; Hou, Y.M. The temperature sensitivity of a mutation in the essential tRNA modification enzyme tRNA methyltransferase D (TrmD) (2013), J. Biol. Chem., 288, 28987-28996.
[Ito 2015] Ito, T.; Masuda, I.; Yoshida, K.; Goto-Ito, S.; Sekine, S.; Suh, S.W.; Hou, Y.M.; Yokoyama, S. Structural basis for methyl-donor-dependent and sequence-specific binding to tRNA substrates by knotted methyltransferase TrmD (2015), Proc. Natl. Acad. Sci. USA, 112, E4197-E4205.
[Christian 2013] Christian, T.; Gamper, H.; Hou, Y.M. Conservation of structure and mechanism by Trm5 enzymes (2013), RNA, 19, 1192-1199.
[Zhong 2019a] Zhong, W.; Koay, A.; Ngo, A.; Li, Y.; Nah, Q.; Wong, Y.H.; Chionh, Y.H.; Ng, H.Q.; Koh-Stenta, X.; Poulsen, A.; Foo, K.; McBee, M.; Choong, M.L.; El Sahili, A.; Kang, C.; Matter, A.; Lescar, J.; Hill, J.; Dedon, P. Targeting the bacterial epitranscriptome for antibiotic development discovery of novel tRNA-(N1G37) methyltransferase (TrmD) inhibitors (2019), ACS Infect. Dis., 5, 326-335 .
[Li 2019a] Li, Y.; Zhong, W.; Koay, A.Z.; Ng, H.Q.; Nah, Q.; Wong, Y.H.; Hill, J.; Lescar, J.; Dedon, P.C.; Kang, C. Backbone resonance assignment for the full length tRNA-(N1G37) methyltransferase of Pseudomonas aeruginosa (2019), Biomol. NMR Assign., 13, 327-332 .
[Li 2019b] Li, Y.; Zhong, W.; Koay, A.Z.; Ng, H.Q.; Koh-Stenta, X.; Nah, Q.; Lim, S.H.; Larsson, A.; Lescar, J.; Hill, J.; Dedon, P.C.; Kang, C. Backbone resonance assignment for the N-terminal region of bacterial tRNA-(N1G37) methyltransferase (2019), Biomol. NMR Assign., 13, 49-53 .
[Goto-Ito 2017] Goto-Ito, S.; Ito, T.; Yokoyama, S. Trm5 and TrmD two enzymes from distinct origins catalyze the identical tRNA modification, m1G37 (2017), Biomolecules, 7, 32 .
[Hori 2017] Hori, H. Transfer RNA methyltransferases with a SpoU-TrmD (SPOUT) fold and their modified nucleosides in tRNA (2017), Biomolecules, 7, E23 .
[Hou 2017] Hou, Y.; Matsubara, R.; Takase, R.; Masuda, I.; Sulkowska, J. TrmD A methyl transferase for tRNA methylation with m1G37 (2017), Enzymes, 41, 89-115 .
[Hou 2019] Hou, Y.; Masuda, I.; Gamper, H. Codon-specific translation by m1G37 methylation of tRNA (2019), Front. Genet., 10, 713 .
[Zhong 2019b] Zhong, W.; Pasunooti, K.K.; Balamkundu, S.; Wong, Y.H.; Nah, Q.; Gadi, V.; Gnanakalai, S.; Chionh, Y.H.; McBee, M.E.; Gopal, P.; Lim, S.H.; Olivier, N.; Buurman, E.T.; Dick, T.; Liu, C.F.; Lescar, J.; Dedon, P.C. Thienopyrimidinone derivatives that inhibit bacterial tRNA (guanine37-N1)-methyltransferase (TrmD) by restructuring the active site with a tyrosine-flipping mechanism (2019), J. Med. Chem., 62, 7788-7805 .
[Hou 2015] Hou, Y.M.; Masuda, I. Kinetic analysis of tRNA methyltransferases (2015), Methods Enzymol., 560, 91-116 .
[Christian 2016] Christian, T.; Sakaguchi, R.; Perlinska, A.; Lahoud, G.; Ito, T.; Taylor, E.; Yokoyama, S.; Sulkowska, J.; Hou, Y. Methyl transfer by substrate signaling from a knotted protein fold (2016), Nat. Struct. Mol. Biol., 23, 941-948 .
[Jaroensuk 2019] Jaroensuk, J.; Wong, Y.H.; Zhong, W.; Liew, C.W.; Maenpuen, S.; Sahili, A.E.; Atichartpongkul, S.; Chionh, Y.H.; Nah, Q.; Thongdee, N.; McBee, M.E.; Prestwich, E.G.; DeMott, M.S.; Chaiyen, P.; Mongkolsuk, S.; Dedon, P.C.; Lescar, J.; Fuangthong, M. Crystal structure and catalytic mechanism of the essential m1G37 tRNA methyltransferase TrmD from Pseudomonas aeruginosa (2019), RNA, 25, 1481-1496 .
[Wang 2017] Wang, C.; Jia, Q.; Zeng, J.; Chen, R.; Xie, W. Structural insight into the methyltransfer mechanism of the bifunctional Trm5 (2017), Sci. Adv., 3, e1700195 .
[Wang 2016] Wang, C.; Jia, Q.; Chen, R.; Wei, Y.; Li, J.; Ma, J.; Xie, W. Crystal structures of the bifunctional tRNA methyltransferase Trm5a (2016), Sci. Rep., 6, 33553 .